Wdr38 (MGI:MGI:1923896)
Organism: Mus musculus
Type: Gene Ontology causal activity model

Annotated activities:
- Wdr38 has no recorded molecular function [no data found: GO_REF:0000015]
- Wdr38 acts causally upstream of or within hematopoietic progenitor cell differentiation [mutant phenotype: PMID 24029230]
Other statements:
- Wdr38 has no recorded location [no data found: GO_REF:0000015]